a trans-delta2-cis,cis-9,21-C40:3-[acp] (cpd28632) in ModelSEED biochemistry

formula C54H98N3O9PR2S, charge 0; SMILES *[NH2+][C@@H](COP(=O)([O-])OCC(C)(C)[C@@H](O)C(=O)NCCC(=O)NCCSC(=O)/C=C/CCCCC/C=C\CCCCCCCCCC/C=C\CCCCCCCCCCCCCCCCCC)C(*)=O

Synonyms: a trans-delta2-cis,cis-9,21-C40:3-[acyl-carrier-protein]; trans-D2-cis-cis-D9-21-C40-3-ACPs

MetaCyc trans-D2-cis-cis-D9-21-C40-3-ACPs

Formed in:
- a cis,cis-delta9,21-3-hydroxyC40:2-[acp] <=> H2O + a trans-delta2-cis,cis-9,21-C40:3-[acp] (rxn26621)
Consumed in:
- NADH + H+ + a trans-delta2-cis,cis-9,21-C40:3-[acp] <=> NAD + a cis,cis-delta9,21-C40:2-[acp] (rxn26672, EC 1.3.1.10)